A Novel Biocontainment Strategy Makes Bacterial Growth and Survival Dependent on Phosphite
A Novel Biocontainment Strategy Makes Bacterial Growth and Survival Dependent on Phosphite. Ryuichi Hirota, et al. Sci Rep. 2017;7:44748. PMC5357788, F1

(a) Concept for the biocontainment strategy using engineered dependency on Pt/HPt. Under laboratory conditions, microbial growth is maintained by using any P source, including Pt and HPt. Common microbial strains are able to grow both inside and outside of laboratory facilities by using Pi or organic Pi compounds as P sources. A Pt/HPt-dependent strain, which can utilize Pt or HPt but not Pi, is not able to grow unless Pt/HPt is provided as a P source under laboratory conditions. This Pt/HPt-dependent strain is not able to grow in the environment because Pt and HPt are ecologically rare and not available in amounts sufficient to support bacterial growth. (b) Schematic of the engineered P metabolic pathway for biocontainment. Dependency on Pt or HPt is created by disruption of endogenous Pi and organic Pi transporters and exogenous expression of HtxBCDE and PtxD. HtxBCDE takes up Pt/HPt but not Pi or organic Pi compounds. PtxD and HtxA expression confer Pt- and HPt-oxidation activities, respectively.
